# N-Terminal-glycyl-[protein]
KEGG compound C02038
Also called: Glycylpeptide

Properties
* Formula: C2H5NO2(C2H2NOR)n

Reactions
* Tetradecanoyl-CoA + N-Terminal-glycyl-[protein] <=> CoA + N-Terminal-N-tetradecanoylglycyl-[protein] (R03992, EC 2.3.1.97)

Comment
* Generic compound in reaction hierarchy

Cross-references
* PubChem: 5130
* ChEBI: 16462
